# histidine kinase
KEGG ortholog K10819
EC: 2.7.13.3
